GMP biosynthesis in Shewanella baltica (strain OS185)

Class: Purine metabolism

Sub-pathway: GMP from XMP (L-Gln route)
Step 1 of 1: GMP synthase [glutamine-hydrolyzing], gene guaA (Shew185_2998), UniProt A6WQP0, EC 6.3.5.2
  XMP + L-glutamine + ATP + H2O = GMP + L-glutamate + AMP + diphosphate + 2 H(+) [RHEA:11680]
  Function: Catalyzes the synthesis of GMP from XMP.
  Evidence for the pathway: by sequence model
